Pathway figure: Melatonin in Goat Hair Follicle Stem Cell Proliferation and Pluripotency Through Regulating the Wnt Signaling Pathway
Paper: Roles of Melatonin in Goat Hair Follicle Stem Cell Proliferation and Pluripotency Through Regulating the Wnt Signaling Pathway. Weidong Zhang, et al. Front Cell Dev Biol. 2021;9:686805. PMC8212062, F7
Automatic matches of the figure's words to Homo sapiens gene names (unchecked): BMP4, NANOG, CD34

Caption: Model summarizing the main findings of this study.
